Carotenoid-beta-end-group (cpd26677) in ModelSEED biochemistry

Synonyms: a carotenoid beta-end group

MetaCyc Carotenoid-beta-end-group

Formed in:
- Carotenoid-psi-end-group <=> Carotenoid-beta-end-group (rxn22949, EC 5.5.1.19)
Consumed in:
- 2 Acceptor + Carotenoid-beta-end-group <=> 2 Donor-H2 + Carotenoid-phi-end-group (rxn45897)
- 2 Acceptor + Carotenoid-beta-end-group <=> 2 Donor-H2 + Carotenoid-chi-end-group (rxn47677)